# VPS4A
Organism: Homo sapiens

Complexes listed under this subunit:
CHMP6, VPS4A [PDB; PDB:2k3w]
CHMP1A, VPS4A [PDB; PDB:2jq9]
ESCRT III complex: CHMP7, VPS4A [Compleat; PMID 18606141, 16856878]
VPS4A/B complex: VPS4B, VPS4A [ComplexPortal; PMID 14755292, 21925211]
HT_DM_Cluster311: VPS4B, CWC27, PPIL4, PPWD1, VPS4A [Compleat; PMID 22036573]